PIK3/AKT/mTOR signaling pathway in acute myeloid leukemia
Targeting mTOR signaling pathways and related negative feedback loops for the treatment of acute myeloid leukemia. Benedito A Carneiro, et al. Cancer Biol Ther. 2015 May;16(5):648-656. PMC4622839, F1

PIK3/AKT/mTOR signaling pathway in acute myeloid leukemia. Red boxes depict several inhibitors of specific pathway components undergoing preclinical or clinical studies. Dashed lines represent escape mechanisms of cell survival emerging after blockade of mTORC1 and/or mTORC2.

Automatic matches of the figure's words to Homo sapiens gene names (unchecked): PTEN, PDK1, MTOR, RICTOR, BAD, MLST8, EIF4E
